Reaction: AH2 + propane-1,3-diamine + 4-aminobutanal = spermidine + A + H2O
Not balanced or not checked.
Compounds:
- AH2 (MNXM1105763; chebi:17499), H4*, charge 0, SMILES [H][*]([H])([H])[H]
- propane-1,3-diamine (MNXM350; chebi:57484), C3H12N2, charge 2, SMILES [NH3+]CCC[NH3+]
- 4-aminobutanal (MNXM422; chebi:58264), C4H10NO, charge 1, SMILES [NH3+]CCCC=O
- spermidine (MNXM124; chebi:57834), C7H22N3, charge 3, SMILES [NH3+]CCCC[NH2+]CCC[NH3+]
- A (MNXM35; chebi:13193), H4*, charge 0, SMILES [H][*]([H])([H])[H]
- H2O (WATER; mnx:WATER), H2O, charge 0, SMILES [H]O[H]

The same reaction in each source database:
- Rhea: spermidine + A + H2O = 4-aminobutanal + propane-1,3-diamine + AH2

Names: spermidine dehydrogenase
EC numbers: 1.5.99.6 (spermidine dehydrogenase)
Source identifiers: Rhea 14273
MetaNetX MNXR189380
